yaequinolone D (cpd46714) in ModelSEED biochemistry

formula C27H33NO7, charge 0, mass 483.56; SMILES COc1ccc([C@@]2(O)c3c(ccc(/C=C/C4(C)CCC(C)(C)C(O)O4)c3O)NC(=O)[C@@H]2OC)cc1; InChIKey XEODWAJPLQOYPN-XARLSHHXSA-N

Synonyms: (3R,4R)-4,5-dihydroxy-6-[(E)-2-(6-hydroxy-2,5,5-trimethyloxan-2-yl)ethenyl]-3-methoxy-4-(4-methoxyphenyl)-1,3-dihydroquinolin-2-one

MetaCyc CPD-25957

Formed in:
- (4E)-1-(3,3-dimethyloxiran-2-yl)-3-hydroxy-3-methylhex-4-en-6-yl-quinolinone B <=> yaequinolone D (rxn57166)
Consumed in:
- Donor-H2 + yaequinolone D <=> H2O + Acceptor + penigequinolone A (rxn59052)
- Donor-H2 + yaequinolone D <=> H2O + Acceptor + penigequinolone B (rxn60590)